Relations of Homo sapiens ABL1 in PhosphoSitePlus, through Pathway Commons

ABL1 changes the state of ABI1 [PMID 11777939, 12181570, 14765121, 15039778, 15048123, 15657136 and 34 more]; CRKL [PMID 9053848, 9710592, 10608804, 15039284, 15256422, 15268851 and 22 more]; PPARG [PMID 17030193, 25368164]; ROBO1 [PMID 10892742, 18180459, 19901323, 20736484, 21552520, 22461510 and 3 more].
ABL1 controls phosphorylation of ABI1 [PMID 11777939, 12181570, 14765121, 15039778, 15048123, 15657136 and 33 more]; ABL2 [PMID 15735735]; AHSA1 [PMID 20068231, 25814448, 26235616, 26693507, 29127155]; ANXA1 [PMID 2457390, 16052208, 18180459, 20007894, 20190765, 20562096 and 8 more]; ARHGDIB [PMID 15592455, 18180459, 19321744, 20562096, 23628362, 23874979 and 4 more]; ATR [PMID 20798688]; BCR [PMID 8112292, 8622703, 8955135, 9178913, 9407116, 9747873 and 31 more]; BTK [PMID 8630736, 9188445, 9326643, 10051622, 12445832, 12573241 and 36 more]; CASP9 [PMID 15657060, 29066624]; CAT [PMID 12777400, 16946300, 17360941, 18083107, 21253578, 21552520]; CAV1 [PMID 8632005, 11075810, 11805080, 12135605, 12529448, 12921535 and 56 more]; CD19 [PMID 11120811, 21552520, 24667141]; CDC73 [PMID 21726809, 25159151]; CDKN1B [PMID 9325318, 10831586, 14597415, 16195327, 16782892, 17254966 and 19 more]; CEBPB [PMID 19563810]; CHCHD2 [PMID 27913209, 29540477, 33257573]; CKMT1A [PMID 18083107, 19534553, 21253578, 23882028, 24719451, 24927040 and 2 more]; CKMT1B [PMID 18083107, 19534553, 21253578, 23882028, 24719451, 24927040 and 2 more]; CRK [PMID 8194526, 9642287, 11314030, 11380621, 12198159, 12799422 and 24 more]; CRKL [PMID 9053848, 9710592, 10608804, 15256422, 15268851, 15592455 and 20 more]; CTNNB1 [PMID 12360290, 12740122, 14517306, 16952352, 17087658, 17318191 and 20 more]; CTTN [PMID 9748248, 15056655, 15561106, 20736484, 20861316, 24188565 and 5 more]; DCBLD1 [PMID 18180459, 19276368, 19901323, 20007894, 20190765, 20562096 and 16 more]; DCBLD2 [PMID 15951569, 17016520, 17389395, 17646646, 18180459, 18578522 and 23 more]; DDB1 [PMID 25814448, 28087699].
ABL1 controls phosphorylation of DDX5 [PMID 17018282, 17384675, 17412694, 27014871]; DNM1L [PMID 29022905]; EGFR [PMID 1314835, 1537335, 2022651, 2022652, 3263271, 7506413 and 234 more]; EMD [PMID 15144186, 16212419, 16857009, 18707149, 19789182, 20190765 and 3 more]; ERCC6 [PMID 17626041]; ERRFI1 [PMID 17016520, 17646646, 18083107, 18180459, 18271526, 18776048 and 13 more]; ESR1 [PMID 20101225, 30692633]; ESR2 [PMID 24960160, 27323858]; FHL2 [PMID 33932144]; FOXA1 [PMID 27883218]; FUS [PMID 26403203, 37071594]; GLO1 [PMID 34838714]; GMFG [PMID 24818551, 30811945]; GMNN [PMID 24789045]; GPX1 [PMID 12893824]; HDAC2 [PMID 25219501]; HIPK2 [PMID 25944899]; HRAS [PMID 25999467, 26866052]; IRF3 [PMID 30842273]; JUN [PMID 10637231, 26217035]; JUNB [PMID 26217035]; KAT5 [PMID 23708966, 24044023, 26822153, 38349085]; LASP1 [PMID 15138294, 16094384, 19718473, 20007894, 21403953, 21447384 and 5 more]; LGALS3 [PMID 20150913, 20600357, 22232548, 24269589]; MAVS [PMID 22844514, 28141795].
ABL1 controls phosphorylation of MDM2 [PMID 12110584, 16702947]; MDM4 [PMID 19075013, 26148237, 29348869]; MET [PMID 7513258, 7687741, 7731718, 7838524, 7961992, 8547236 and 30 more]; MUC1 [PMID 14521915, 15471854, 16888623, 18083107, 18180459, 21253578 and 1 more]; MYC [PMID 23318434, 25944903]; MYLK [PMID 11113114, 12408982, 20861316, 22461510, 24782546, 25884760]; NCK1 [PMID 15951569, 16946300, 17016520, 17287340, 17360941, 17389395 and 30 more]; NCOA3 [PMID 18765637]; NFAT5 [PMID 20080774, 20351292, 20585028, 30190682]; NFKBIA [PMID 12167702, 12909638, 30887112]; NOS3 [PMID 18083107, 32653904]; NOX5 [PMID 32792487]; NUMA1 [PMID 15592455, 17360941, 18669648, 20562096, 20736484, 21403953 and 5 more]; OTULIN [PMID 20190765, 20736484, 22461510, 24726323, 24726327, 32770022]; PDGFRB [PMID 18491316, 19275932, 24927040, 25884760]; PDHA1 [PMID 16497976, 17360941, 18083107, 18180459, 18220336, 19276368 and 22 more]; PDK1 [PMID 22195962, 26942675]; PHF5A [PMID 18180459, 36759599]; PIK3AP1 [PMID 15893754, 16497976, 16946300, 18083107, 19605366, 20090780 and 8 more]; PLCG1 [PMID 8657103, 12601080, 12652307, 15316024, 15592455, 15951569 and 27 more]; PLEKHG2 [PMID 24378532, 25159151]; PLK1 [PMID 18180459, 21712546, 21983960, 27899378, 38360978]; PLSCR1 [PMID 11390389, 12871937, 32292520]; PPARG [PMID 25368164]; PRAG1 [PMID 15951569, 16493040, 16497976, 17016520, 17389395, 17646646 and 18 more].
ABL1 controls phosphorylation of PRKD1 [PMID 12505989, 12637538, 15024053, 15226414, 16891660, 17804414]; PRKN [PMID 20823226]; PSMA7 [PMID 16678104, 16946300, 20090780, 21552520, 25620702, 25814448]; PXN [PMID 7493940, 12482769, 15316024, 15572663, 15592455, 15657067 and 95 more]; PYCARD [PMID 21552520, 25814448, 31333677, 33568399]; RACK1 [PMID 19423701, 23652203, 25814448]; RAD51 [PMID 9461559, 10212258, 11684015, 15330855, 37992230, 38084915]; RAD52 [PMID 12379650, 21804533, 23836560]; RAD9A [PMID 11971963]; RAPGEF1 [PMID 10318861, 12734187, 14551197, 15320955, 18957052, 20581864 and 6 more]; RB1 [PMID 16158058, 20815410, 21983960]; RBM39 [PMID 18669648, 20686112, 20833797, 21983960, 22496350, 23312004 and 4 more]; ROBO1 [PMID 10892742, 18180459, 19901323, 20736484, 21552520, 22461510 and 3 more]; RTCB [PMID 25814448, 35193953]; SMAD4 [PMID 36959211]; SNCA [PMID 11078745, 11162638, 11744621, 11821392, 12893833, 18238775 and 9 more]; SNW1 [PMID 17360941, 21406692, 22461510, 25814448, 25884760, 28666867]; SORBS2 [PMID 24475245]; SPTLC1 [PMID 23629659]; SRCIN1 [PMID 18180459, 20007894, 20736484, 21437283, 23312004, 23383002 and 6 more]; STK3 [PMID 22590567]; STK4 [PMID 17192257, 18707149, 19605366, 20007894, 20393185, 20562096 and 4 more]; STX17 [PMID 23006999]; TBX21 [PMID 21690296]; TOP1 [PMID 15448168, 25814448].
ABL1 controls phosphorylation of TP63 [PMID 19783996]; TP73 [PMID 10391249, 10391250, 10391251, 20057499, 25893286]; TRIM33 [PMID 30177833]; TUBG1 [PMID 35231444]; VAV1 [PMID 10636924, 12881521, 15699036, 15708849, 16285729, 17050525 and 12 more]; WAS [PMID 10068673, 12235133, 12769846, 15592455, 16472662, 16493040 and 28 more]; WASF3 [PMID 15657136, 17623672, 21107423, 25884760]; YAP1 [PMID 18280240, 18701449, 20190765, 20562096, 23852372, 25361080 and 16 more]; YY1 [PMID 21983960, 26198631, 29807053]; ZAP70 [PMID 10037717, 10202147, 10318843, 11046020, 11514606, 11970985 and 44 more]; ZNF746 [PMID 19835603, 34581802].
ABL1 has its phosphorylation controlled by CLK1 [PMID 15696159, 16888623, 18794806, 19643477, 19804365, 23186163 and 1 more]; CLK4 [PMID 15696159, 16888623, 18794806, 19643477, 19804365, 23186163 and 1 more]; FYN [PMID 8441409, 11847100, 12522270, 12644574, 15592455, 16076903 and 59 more]; HCK [PMID 8441409, 11847100, 12522270, 12644574, 15592455, 16076903 and 59 more]; LATS2 [PMID 23852372]; LYN [PMID 8441409, 11847100, 12522270, 12644574, 15592455, 16076903 and 59 more]; MAP3K8 [PMID 15696159, 16888623, 18794806, 19643477, 19804365, 23186163 and 1 more]; MST1R [PMID 8441409, 12522270, 12644574, 15592455, 16464493, 16497976 and 53 more]; PAK2 [PMID 18161990, 23186163, 27251275]; SRC [PMID 10635328, 11847100, 16076903, 16787943, 22975324, 32393599]; STK3 [PMID 15696159, 16888623, 18794806, 19643477, 19804365, 23186163 and 1 more]; STK4 [PMID 15696159, 16888623, 18794806, 19643477, 19804365, 23186163 and 1 more]; TTK [PMID 15696159, 16888623, 18794806, 19643477, 19804365, 23186163 and 1 more].